A drug

Properties
- Formula: C10H15O3PS2
- Exact mass: 278.0200
- Mol weight: 278.33

Efficacy
- Insecticide (veterinary), Acetylcholinesterase inhibitor

Targets
- acetylcholinesterase (AChE)

Pathways of the targets
- Cholinergic synapse (ko04725)

This drug is Fenthion (BAN).
KEGG drug D07950
Also called: Tiguvon (TN)

Classification
- Classification of Japanese OTC drugs > Agents for sanitation > 82 Pesticides

Comment
- Organophosphorus compound
- Same as: C14420

Cross-references
- CAS: 55-38-9
- PubChem: 96024645
- LigandBox: D07950
- NIKKAJI: J2.314K
